Organism: Mycolicibacterium gilvum (strain PYR-GCK) (Mycobacterium gilvum (strain PYR-GCK))

Sub-pathway: AMP from IMP
Step 1 of 2: Adenylosuccinate synthetase, gene purA (Mflv_0228), UniProt A4T142, EC 6.3.4.4
  IMP + L-aspartate + GTP = N(6)-(1,2-dicarboxyethyl)-AMP + GDP + phosphate + 2 H(+) [RHEA:15753]
  Cofactors: Mg(2+)
  Location: Cytoplasm
  Evidence for the pathway: by sequence model

Pathway: AMP biosynthesis via de novo pathway (purine metabolism) in Mycolicibacterium gilvum (strain PYR-GCK) (Mycobacterium gilvum (strain PYR-GCK)).
